TRNA-queuosine biosynthesis in Listeria monocytogenes serotype 4b (strain F2365)

Class: tRNA modification

Member: S-adenosylmethionine:tRNA ribosyltransferase-isomerase, gene queA (LMOf2365_1550), UniProt Q71ZD9, EC 2.4.99.17
  7-aminomethyl-7-carbaguanosine(34) in tRNA + S-adenosyl-L-methionine = epoxyqueuosine(34) in tRNA + adenine + L-methionine + 2 H(+) [RHEA:32155]
  Location: Cytoplasm
  Function: Transfers and isomerizes the ribose moiety from AdoMet to the 7-aminomethyl group of 7-deazaguanine (preQ1-tRNA) to give epoxyqueuosine (oQ-tRNA).
  Evidence for the pathway: by sequence model
Member: Queuine tRNA-ribosyltransferase, gene tgt (LMOf2365_1549), UniProt Q71ZE0, EC 2.4.2.29
  7-aminomethyl-7-carbaguanine + guanosine(34) in tRNA = 7-aminomethyl-7-carbaguanosine(34) in tRNA + guanine [RHEA:24104]
  Cofactors: Zn(2+)
  Evidence for the pathway: by sequence model
